Subunit: IL4R
Organism: Homo sapiens

Complexes listed under this subunit:
IL4R x2 [PDB; PDB:8k4q]
IL4R, IL13RA1, IL13RA2 [KEGG-MEDICUS]
IL4R_IL13RA2: IL4R, IL13RA2 [CellChatDB, Cellinker]
IL4-IL4R complex: IL4, IL4R [CORUM, Compleat, PDB; PMID 8266078; PDB:1iar]
IL4R, IL13RA1 [CellChatDB, Cellinker, Guide2Pharma, ICELLNET; PMID 9013879]
IL13_receptor: IL4R, IL13, IL13RA1 [CellPhoneDB, ComplexPortal, PDB, hu.MAP3; PMID 29034234, 14755292, 18243101, 37629063, 26554818, 37483614; PDB:5E4E, PDB:5e4e, PDB:3BPO, PDB:3bpo]
Interleukin-4 receptor-ligand type-2 complex: IL4, IL4R, IL13RA1 [ComplexPortal, PDB; PMID 29416367, 23103943, 33062619, 35163035, 33088684, 14755292, 22098734, 18243101, 32139893; PDB:3bpn, PDB:1IAR, PDB:3BPN]